# Foodborne Clostridium perfringens intoxication
KEGG disease H00335
Category: Bacterial infectious disease

Clostridium perfringens is a spore-forming, gram-positive, anaerobic bacterium consisting of five types (A-E), according to the major toxins they produce. It causes two different foodborne diseases: Type A food poisoning and Type C food poisoning. Type A causes relatively mild diarrhea common in the industrialized countries, whereas Type C is a rare but very serious cause of necrotic enteritis.

## Pathogens
- Clostridium perfringens
- hyaluronidase/collagenase
- pore-forming toxin
- membrane-damaging toxin
- enterotoxin
- enterotoxin Cpe
- beta2 toxin

## Parent group
- Anaerobic infection

## Classification
- Human diseases in ICD-11 classification > 01 Certain infectious or parasitic diseases > Gastroenteritis or colitis of infectious origin > Bacterial foodborne intoxications > 1A12  Foodborne Clostridium perfringens intoxication
- Genome-based classification of infectious diseases > Bacterial infections > Infections caused by Gram-positive bacteria

## Cross-references
- ICD-11: 1A12
- MeSH: D003015

## References
- Brynestad S and Granum PE. Clostridium perfringens and foodborne infections. Int J Food Microbiol 74:195-202 (2002) doi:10.1016/S0168-1605(01)00680-8
- Lindstrom M et al. Novel insights into the epidemiology of Clostridium perfringens type A food poisoning. Food Microbiol 28:192-8 (2011) doi:10.1016/j.fm.2010.03.020
